MNXR138529: Iodide:hydrogen-peroxide oxidoreductase

Reaction: iodide + 3-iodo-L-tyrosine + H(+) = L-tyrosine + diiodine
Mass and charge balanced.
Compounds:
- iodide (MNXM1371248; chebi:16382), I, charge -1, SMILES [I-]
- 3-iodo-L-tyrosine (MNXM163676; chebi:59898), C9H10INO3, charge 0, SMILES [NH3+][C@@H](CC1=CC=C(O)C(I)=C1)C(=O)[O-]
- H(+) (MNXM1; mnx:PROTON), H, charge 1, SMILES [H+]
- L-tyrosine (MNXM76; chebi:58315), C9H11NO3, charge 0, SMILES [NH3+][C@@H](CC1=CC=C(O)C=C1)C(=O)[O-]
- diiodine (MNXM945; chebi:17606), I2, charge 0, SMILES II
EC numbers: 1.11.1.8 (iodide peroxidase)

The same reaction in each source database:
- BiGG IDHPOXOXb (Iodide:hydrogen-peroxide oxidoreductase): H+ + 3-Iodo-L-tyrosine + I c = L-Tyrosine + Iodine c
- KEGG R03539: Hydroiodic acid + 3-Iodo-L-tyrosine <=> Iodine + L-Tyrosine
- ModelSEED rxn39404: H+ + I- + 3-Iodo-L-tyrosine = L-Tyrosine + I2
- VMH HMR_6793: Iodine + L-tyrosine => h + 3-iodo-L-tyrosine + I(-)
- VMH IDHPOXOXb: Iodine + L-tyrosine => h + iodide + 3-iodo-L-tyrosine
